Chloride anion exchanger (SLC26A3, UniProt P40879)

Organism: Homo sapiens

Function:
Chloride/bicarbonate exchanger. Involved in absorbtion of in the colon. Helps mediate electrolyte and fluid absorption

Transport:
Chloride ion: Extracellular Space => Cytoplasm; Hydrogen carbonate: Extracellular Space <= Cytoplasm; transporter in Cell Membrane